alpha-Kdo-(2->6)-lipid IVA (Vibrio cholerae serogroup O1 El Tor) (cpd46750) in ModelSEED biochemistry

formula C72H129N2O30P2, charge -5, mass 1564.754; SMILES CCCCCCCCCCC[C@@H](O)CC(=O)N[C@H]1[C@H](OC[C@H]2O[C@H](OP(=O)([O-])[O-])[C@H](NC(=O)C[C@H](O)CCCCCCCCCCC)[C@@H](OC(=O)C[C@H](O)CCCCCCCCC)[C@@H]2O)O[C@H](CO[C@]2(C(=O)[O-])C[C@@H](O)[C@@H](O)[C@@H]([C@H](O)CO)O2)[C@@H](OP(=O)([O-])[O-])[C@@H]1OC(=O)C[C@H](O)CCCCCCCCC; InChIKey WHOLWJWQRQFXBW-POCMSIGLSA-I

MetaCyc CPD-25706

Formed in:
- CMP-KDO + lipid IVA (Vibrio cholerae serogroup O1 El Tor) => CMP + H+ + alpha-Kdo-(2->6)-lipid IVA (Vibrio cholerae serogroup O1 El Tor) (rxn59072)
Consumed in:
- ATP + alpha-Kdo-(2->6)-lipid IVA (Vibrio cholerae serogroup O1 El Tor) <=> ADP + H+ + 4-O-phospho-alpha-Kdo-(2->6)-lipid IVA (Vibrio cholerae serogroup O1 El Tor) (rxn58744)